TUBA3C
Type: protein
Organism: Homo sapiens
Identifier: P0DPH7
Protein name: Tubulin alpha-3C chain

Curated causal relations that act on it:
ATAT1 (Alpha-tubulin N-acetyltransferase 1) stabilizes TUBA3C by acetylation at Lys40 (DGQMPSDkTIGGGDD).
  Evidence (PMID 29703898; in vitro): Alpha-Tubulin acetyltransferase (alphaTAT1) is the major α-tubulin lysine-40 (K40) acetyltransferase in mammals, nematodes, and protozoa, and its activity plays a conserved role in several microtubule-based processes. The tubulin subunits of microtubules are acetylated, and lysine-40 (K40) of the alpha-tubulin subunit has been identified as an important conserved site of microtubule acetylation (6–8). This modification is considered a hallmark of stable, long-lived microtubules

Elongator complex (complex: ELP1, ELP6, ELP2, ELP5, ELP4, ELP3) up-regulates the activity of TUBA3C by acetylation.
  Evidence (PMID 19185337; Homo sapiens, HEK-293 cell): Elongator Subunits Interact with the Microtubules and Are Required for Proper Acetylation of α-Tubulin. α-Tubulin Acetylation Promotes Radial Migration and Branching of Cortical Projection Neurons